NONO-SFPQ
Signalling relations curated in SPIKE. Organism: Homo sapiens.
Involved in NHAJ? PMID: 20421735 

Complex with members: NONO, SFPQ